CPD-17278 (cpd36256) in ModelSEED biochemistry

formula C18H27OR, charge 0; SMILES *C(=O)CCCC/C=C\C/C=C\C/C=C\C/C=C\CC

Synonyms: (6Z,9Z,12Z,15Z)-octadecatetraenoyl-containing glycerolipid; a [glycerolipid]-(6Z,9Z,12Z,15Z)-octadecatetraenoate; a [glycerolipid]-stearidonate; stearidonoyl-containing glycerolipid

MetaCyc CPD-17278; ChEBI 90079

Formed in:
- O2 + 2 H+ + 2 FERROCYTOCHROME-B5 + Gamma-linolenoyl-groups <=> 2 H2O + 2 FERRICYTOCHROME-B5 + CPD-17278 (rxn40830)
- H+ + RH + Stearidonoyl-CoA <=> CoA + CPD-17278 (rxn44239)
- O2 + 2 H+ + Alpha-linolenoyl-groups + 2 FERROCYTOCHROME-B5 <=> 2 H2O + 2 FERRICYTOCHROME-B5 + CPD-17278 (rxn45396, EC 1.14.19.47)
- O2 + 2 H+ + Alpha-linolenoyl-groups + 2 Fe(II)-[cytochrome b5] <=> 2 H2O + CPD-17278 + 2 Fe(III)-[cytochrome b5] (rxn52249)
Consumed in:
- O2 + 2 H+ + 2 FERROCYTOCHROME-B5 + CPD-17278 <=> 2 H2O + 2 FERRICYTOCHROME-B5 + CPD-17279 (rxn42627, EC 1.14.19.38)
- O2 + 2 H+ + CPD-17278 + 2 Fe(II)-[cytochrome b5] <=> 2 H2O + CPD-17279 + 2 Fe(III)-[cytochrome b5] (rxn52304)